9-deoxy-delta-9-prostaglandin D2
Sus scrofa, Comparative Toxicogenomics Database, MeSH C037112

Interactions in context:
- 9-deoxy-delta-9-prostaglandin D2 inhibits the reaction [[LHB protein co-treated with INS protein] results in increased expression of CYP17A1 mRNA] (PMID 11889176)
- 9-deoxy-delta-9-prostaglandin D2 inhibits the reaction [[LHB protein co-treated with INS protein] results in increased abundance of Androstenedione] (PMID 11889176)
- 9-deoxy-delta-9-prostaglandin D2 inhibits the reaction [[LHB protein co-treated with INS protein] results in increased abundance of Testosterone] (PMID 11889176)
